EC 3.2.1.B1: extracellular agarase (BRENDA) (part 1 of 3)
Reaction: hydrolysis of 1,3-beta-D-galactosidic linkages in agarose, giving the octamer as the predominant product
Class: Hydrolases > Glycosylases > Glycosidases, i.e. enzymes that hydrolyse O- and S-glycosyl compounds
Synonyms: AgaA, AgaA7, AgaB, AgaB1, AgaC, AgaG1, agarase AG-b, agarase-a, agarase-b, beta-agarase, beta-agarase AgaB, exo-beta-agarase, extracellular beta-agarase, YM01-3
MetaCyc pathways: porphyran degradation

Protein in Pseudomonas sp.: studied in [Gupta 2013a, Gupta 2013b]
Natural substrates and products in Pseudomonas sp.: agar + H2O -> neoagarobiose + ? [Gupta 2013a]; agar + H2O -> neoagarobiose + D-galactose [Gupta 2013b]
Metals and ions in Pseudomonas sp.: Mn2+ (about 140% activity at 1 mM) [Gupta 2013a]; Mn2+ (about 140% activity at 10 mM) [Gupta 2013b]
Inhibitors (-) in Pseudomonas sp.: acetone (about 30% residual activity at 10% (v/v)) [Gupta 2013a]; Benzene (about 70% residual activity at 10% (v/v)) [Gupta 2013a]; butan-1-ol (about 30% residual activity at 10% (v/v)) [Gupta 2013a]; chloroform (about 25% residual activity at 10% (v/v)) [Gupta 2013a]; Co2+ (about 30% residual activity at 1 mM) [Gupta 2013a]; Cyclohexane (about 35% residual activity at 10% (v/v)) [Gupta 2013a, Gupta 2013b]; Dichloromethane (about 20% residual activity at 10% (v/v)) [Gupta 2013a]; DMSO (about 40% residual activity at 10% (v/v)) [Gupta 2013a]; EDTA (about 20% residual activity at 1 mM) [Gupta 2013a]; ethenol (about 30% residual activity at 10% (v/v)) [Gupta 2013a]; heptane (about 50% residual activity at 10% (v/v)) [Gupta 2013a, Gupta 2013b]; Hg2+ (about 80% residual activity at 1 mM) [Gupta 2013a]; Isopropanol (about 40% residual activity at 10% (v/v)) [Gupta 2013a, Gupta 2013b]; Li+ (about 80% residual activity at 1 mM) [Gupta 2013a]; methanol (about 35% residual activity at 10% (v/v)) [Gupta 2013a]; Mg2+ (about 80% residual activity at 1 mM) [Gupta 2013a]; Pb2+ (about 50% residual activity at 1 mM) [Gupta 2013a]; phenylmethylsulfonyl fluoride (about 60% residual activity at 1 mM) [Gupta 2013a]; SDS (about 60% residual activity at 10% (w/v)) [Gupta 2013a]; Toluene (about 40% residual activity at 10% (v/v)) [Gupta 2013a]; Triton X-100 (58% residual activity at 10% (v/v)) [Gupta 2013a]; Tween 20 (89.2% residual activity at 10% (v/v)) [Gupta 2013a]; Tween 80 (60.2% residual activity at 10% (v/v)) [Gupta 2013a]; Zn2+ (about 30% residual activity at 1 mM) [Gupta 2013a]; acetone (about 25% residual activity at 10% (v/v)) [Gupta 2013b]; Benzene (about 65% residual activity at 10% (v/v)) [Gupta 2013b]; butanol (about 33% residual activity at 10% (v/v)) [Gupta 2013b]; chloroform (about 20% residual activity at 10% (v/v)) [Gupta 2013b]; Co2+ (about 30% residual activity at 10 mM) [Gupta 2013b]; Dichloromethane (about 18% residual activity at 10% (v/v)) [Gupta 2013b]; DMSO (about 45% residual activity at 10% (v/v)) [Gupta 2013b]; EDTA (about 20% residual activity at 10 mM) [Gupta 2013b]; ethanol (about 35% residual activity at 10% (v/v)) [Gupta 2013b]; Hg+ (about 80% residual activity at 10 mM) [Gupta 2013b]; Li+ (about 80% residual activity at 10 mM) [Gupta 2013b]; methanol (about 36% residual activity at 10% (v/v)) [Gupta 2013b]; Mg2+ (about 80% residual activity at 10 mM) [Gupta 2013b]; Pb2+ (about 55% residual activity at 10 mM) [Gupta 2013b]
Inhibitors (-) in Pseudomonas sp.: phenylmethylsulfonyl fluoride (about 65% residual activity at 10 mM) [Gupta 2013b]; SDS (about 40% residual activity at 10% (v/v)) [Gupta 2013b]; Toluene (about 43% residual activity at 10% (v/v)) [Gupta 2013b]; Triton X-100 (about 59% residual activity at 10% (v/v)) [Gupta 2013b]; Tween-20 (about 90% residual activity at 10% (v/v)) [Gupta 2013b]; Tween-80 (about 60% residual activity at 10% (v/v)) [Gupta 2013b]; Zn2+ (about 30% residual activity at 10 mM) [Gupta 2013b]
Specific activity in Pseudomonas sp.: 73.87 µmol/min/mg (crude enzyme, at pH 9.0 and 35°C) [Gupta 2013a]; 615.5 µmol/min/mg (after 8.33fold purification, at pH 9.0 and 35°C) [Gupta 2013a]
Localisation in Pseudomonas sp.: extracellular [Gupta 2013a, Gupta 2013b]
Subunits in Pseudomonas sp.: x * 66000, SDS-PAGE [Gupta 2013a, Gupta 2013b]
Molecular weight in Pseudomonas sp.: 66000 Da (x * 66000, SDS-PAGE) [Gupta 2013a]; 66000 Da (native PAGE) [Gupta 2013b]
pH optimum in Pseudomonas sp.: 9 [Gupta 2013a, Gupta 2013b]
pH range in Pseudomonas sp.: 10-11 (the enzyme shows residual activities of about 85.2 and 78.2% at pH 10 and 11.0) [Gupta 2013a]; 7-11 (the enzyme shows residual activities of about 65%, 75%, 85% and 78% at pH 7.0, 8.0, 10.0 and 11.0, respectively) [Gupta 2013b]
Temperature optimum in Pseudomonas sp.: 35 °C [Gupta 2013a, Gupta 2013b]
Temperature range in Pseudomonas sp.: 25-45 °C (about 75% activity 25°C, about 90% activity 30°C, 100% activity at 35°C, about 62% activity 40°C, about 58% activity 45°C) [Gupta 2013b]
pH stability in Pseudomonas sp.: 12-13 (the enzyme retains about 62% of its activity at pH 12.0 and almost 50% at pH 13.0 after a pre-incubation of 1 h) [Gupta 2013a, Gupta 2013b]
Thermal stability in Pseudomonas sp.: 35 °C (the enzyme loses 50% of its activity at 35°C after an incubation of 1 h) [Gupta 2013a, Gupta 2013b]
Stability in Pseudomonas sp.: the enzyme remains stable in the presence of up to 4 M NaCl [Gupta 2013a]; the enzyme activity remains stable (more than 80% activity) in the presence of 1-4 M NaCl [Gupta 2013b]
Purification in Pseudomonas sp.: ammonium sulfate precipitation, DEAE Sepharose column chromatography, and DEAE Sephadex A-50 gel filtration [Gupta 2013a, Gupta 2013b]
Names used in Pseudomonas sp.: exo-beta-agarase [Gupta 2013a, Gupta 2013b]

Protein in Pseudoalteromonas sp.: agaB (A1A3Y9) (isoform AgaB) [Li 2007, Zhang 2007]; agaB (A1A3Y9) [Ma 2007]; expressed in Escherichia coli [Shi 2008]; studied in [Jung 2012a]
Reaction and mechanism in Pseudoalteromonas sp.: hydrolysis of 1,3-beta-D-galactosidic linkages in agarose, giving the octamer as the predominant product (enzyme has a large substrate binding cleft that accomodates 12 sugar units, with 8 sugar units toward the reducing end spanning subsites +1 to +8 and 4 sugar units toward the non-reducing end spanning subsites -4 to -1. Enzyme hydrolyzes the glycosidic bond with inversion of anomeric configuration) [Ma 2007]
Natural substrates and products in Pseudoalteromonas sp.: agarose + H2O -> neoagarohexaose + neoagarotetraose + neoagarobiose [Jung 2012a]
Substrates and products in Pseudoalteromonas sp.: agarose + H2O -> neoagarooctaose + neoagarodecaose + neoagarododecaose (product: 36.9% neoagarooctaose, 32% neoagarodecaose, 16,7% neoagarododecaose and small amounts of neoagarohexaose and neoagarotetraose) [Li 2007]; agarose + H2O -> neoagarooctaose + neoagarodecaose (product: main end products, plus small amounts of neoagarotetraose and neoagarohexaose) [Ma 2007]; enzyme has a large substrate binding cleft that accomodates 12 sugar units, with 8 sugar units toward the reducing end spanning subsites +1 to +8 and 4 sugar units toward the non-reducing end spanning subsites -4 to -1. No substrates are kappa-carrageenan, iota-carrageenan, lambda-carrageenan, alginate, and chitosan and oligosaccharides with a degree of polymerization below 10 [Ma 2007]; neoagarodecaose + H2O -> ? [Ma 2007]; neoagarododecaose + H2O -> ? [Ma 2007]; neoagarotetradecaose + H2O -> ? [Ma 2007]; agarose + H2O -> neoagarooctaose + neoagarodecaose (product: major end products) [Zhang 2007]
Metals and ions in Pseudoalteromonas sp.: Ba2+ (slight activation) [Ma 2007]; Ca2+ (slight activation) [Ma 2007]; Ba2+ (slight stimulation) [Zhang 2007]; Ca2+ (slight stimulation) [Zhang 2007]
Inhibitors (-) in Pseudoalteromonas sp.: Cu2+ (slight inhibition) [Ma 2007]; EDTA (slight inhibition) [Ma 2007]; Hg2+ (complete inhibition) [Ma 2007]; Mn2+ (slight inhibition) [Ma 2007]; Cu2+ [Zhang 2007]; EDTA [Zhang 2007]; Mn2+ [Zhang 2007]
KM in Pseudoalteromonas sp.: 8.36 mM for neoagarotetradecaose (25°C, pH 6.0) [Ma 2007]; 12.4 mM for neoagarododecaose (25°C, pH 6.0) [Ma 2007]; 12.8 mM for neoagarodecaose (25°C, pH 6.0) [Ma 2007]
kcat in Pseudoalteromonas sp.: 0.19 s-1 for neoagarodecaose (25°C, pH 6.0) [Ma 2007]; 3.3 s-1 for neoagarotetradecaose (25°C, pH 6.0) [Ma 2007]; 4.77 s-1 for neoagarododecaose (25°C, pH 6.0) [Ma 2007]; 5.16 s-1 for neoagarotetradecaose (25°C, pH 6.0) [Ma 2007]
Localisation in Pseudoalteromonas sp.: extracellular [Jung 2012a]
Variants in Pseudoalteromonas sp.: L122Q (mutant enzyme shows similar thermostability with wild-type AgaB. Specific activity 1.3fold higher than that of wild-type enzyme) [Shi 2008]; to increase the thermostability of beta-agarase AgaB by directed evolution, the mutant gene libraries are generated by error-prone polymerase chain reaction and deoxyribonucleic acid shuffling. A mutant S2 is obtained through two rounds of error-prone polymerase chain reaction and a single round of DNA shuffling and selection. It has higher thermostability and slightly increased catalytic activity than wild-type AgaB. Melting temperature (Tm) of S2, as determined by circular dichroism, is 4.6°C higher than that of wild-type AgaB, and the half-life of S2 is 350 min at 40°C, which is 18.4-fold longer than that of the wild-type enzyme. Saturation mutagenesis and hydrophobic cluster analysis indicate that hydrophobic interaction might be the key factor that enhances the enzyme stability [Shi 2008]; N446I (mutant enzyme has enhanced thermostability. 10-20% decrease of the specific activity compared to wild-type enzyme) [Shi 2008]; N446L (half-life of mutant enzyme at 40°C is 12.9fold longer than that of wild-type AgaB) [Shi 2008]; N446V (half-life of mutant enzyme at 40°C is 18.2fold longer than that of wild-type AgaB) [Shi 2008]
Subunits in Pseudoalteromonas sp.: x * 47200, calculated, x * 50400, SDS-PAGE [Ma 2007]
Molecular weight in Pseudoalteromonas sp.: 47200 Da (x * 47200, calculated, x * 50400, SDS-PAGE) [Ma 2007]; 50400 Da (x * 47200, calculated, x * 50400, SDS-PAGE) [Ma 2007]
pH optimum in Pseudoalteromonas sp.: 6 [Ma 2007, Zhang 2007, Jung 2012a]
pH range in Pseudoalteromonas sp.: 5.7-10.6 (more than 95% of maximum acitivity) [Ma 2007]; 4-9 (about 15% activity at pH 4.0, about 30% activity at pH 5.0, 100% activity at pH 6.0, about 60% activity at pH 7.0, about 45% activity at pH 8.0, about 40% activity at pH 9.0) [Jung 2012a]
Temperature optimum in Pseudoalteromonas sp.: 40 °C [Ma 2007, Zhang 2007, Jung 2012a]; 40 °C (optimal reaction temperature of mutant enzyme S2 and wild-type enzyme) [Shi 2008]
Temperature range in Pseudoalteromonas sp.: 20-50 °C (about 70% activity at 20°C, about 85% activity at 30°C, 100% activity at 40°C, less than 20% activity at 50°C) [Jung 2012a]
pI in Pseudoalteromonas sp.: 4.8 (calculated) [Ma 2007]
pH stability in Pseudoalteromonas sp.: 5.7-10.6 [Zhang 2007]
Thermal stability in Pseudoalteromonas sp.: 35 °C (stable up to) [Ma 2007]; 35 °C (wild-type AgaB has low thermostability when temperature is above 35°C) [Shi 2008]; 40 °C (half-life of mutant S2 is 350 min, which was 18.4fold longer than that of wild-type AgaB) [Shi 2008]; 49 °C (melting temperature of wild-type enzyme is 49.2°C) [Shi 2008]; 54 °C (melting temperature of mutant enzyme S2 is 53.8°C) [Shi 2008]
Cloning in Pseudoalteromonas sp.: expression in Escherichia coli [Ma 2007]; expression in Escherichia coli with C-terminal His-tag [Zhang 2007]
Purification in Pseudoalteromonas sp.: recombinant protein, purification from inclusion bodies [Zhang 2007]
Renaturation in Pseudoalteromonas sp.: refolding of enzyme from aggregates in inclusion bodies is optimal in buffer containing 20 mM phosphate, 1 M urea, 500 mM L-arginine, and 10% glycerol, pH 7.0, at 4°C [Zhang 2007]
Application in Pseudoalteromonas sp.: synthesis (use of enzyme for preparation of neoagarooctaose and neoagarodecaose and separation of neoagaro-oligosaccharides by consecutive column chromatography) [Li 2007]
Names used in Pseudoalteromonas sp.: AgaB [Ma 2007, Shi 2008]; beta-agarase AgaB [Shi 2008]; beta-agarase [Jung 2012a]

Protein in Agarivorans albus: studied in [Yang 2014]; agaB34 (A8W969) [Yoon 2017]
Natural substrates and products in Agarivorans albus: agarose + H2O -> neoagarobiose + neoagarotetraose (product: products of isoform agarase-b) [Yang 2014]; agarose + H2O -> neoagarobiose + neoagarotetraose + neoagarohexaose (product: products of isoform agarase-a) [Yang 2014]; agarose + H2O -> neoagarohexaose + neoagarotetraose + D-galactose (100% activity) [Yoon 2017]; carboxymethyl cellulose + H2O -> ? (1.4% activity compared to agarose) [Yoon 2017]; starch + H2O -> ? (1.8% activity compared to agarose) [Yoon 2017]
Metals and ions in Agarivorans albus: Ca2+ (at 1 mM isoform agarase-a shows 109.95% activity) [Yang 2014]; isoforms agarase-a and agarase-b are not influenced by Mg2+ and Fe3+ [Yang 2014]; Na+ (at 1 mM isoform agarase-b show 111.8% activity) [Yang 2014]; neither significant activation nor inhibition in the presence of Na+, K+, Ca2+, Ba2+, and Mg2+ [Yoon 2017]
Activators (+) in Agarivorans albus: dithiothreitol (at 2 mM, isoforms agarase-a and agarase-b show 117.47% and 113.44% activity, respectively) [Yang 2014]
Inhibitors (-) in Agarivorans albus: Co2+ (at 1 mM, isoforms agarase-a and agarase-b show 81.31% and 91.81% residual activity, respectively) [Yang 2014]; Cu2+ (at 1 mM, isoforms agarase-a and agarase-b show 72.2% and 64.54% residual activity, respectively) [Yang 2014]; EDTA (at 2 mM, isoforms agarase-a shows 71.32% residual activity) [Yang 2014]; Fe2+ (at 1 mM, isoform agarase-b shows 86.36% residual activity) [Yang 2014]; Mn2+ (at 1 mM, isoforms agarase-a and agarase-b show 86.14% and 62.72% residual activity, respectively) [Yang 2014]; isoforms agarase-a and agarase-b are not inhibited by urea and SDS [Yang 2014]; Al3+ (strong inhibition) [Yoon 2017]; Cu2+ (strong inhibition) [Yoon 2017]; Mn2+ (strong inhibition) [Yoon 2017]; not influenced by EDTA, 2-mercaptoethanol, dithiothreitol, and urea [Yoon 2017]; Zn2+ (strong inhibition) [Yoon 2017]
KM in Agarivorans albus: 0.02 mM for agarose (at pH 7.0 and 25°C) [Yoon 2017]
kcat in Agarivorans albus: 45 s-1 for agarose (at pH 7.0 and 25°C) [Yoon 2017]
kcat/KM in Agarivorans albus: 2250 mM-1 s-1 for agarose (at pH 7.0 and 25°C) [Yoon 2017]
Specific activity in Agarivorans albus: 25.26 µmol/min/mg (crude extract, at pH 9.0 and 40°C) [Yang 2014]; 942 µmol/min/mg (isoform agarase-a, after 107fold purification, at pH 9.0 and 40°C) [Yang 2014]; 1338 µmol/min/mg (isoform agarase-b, after 52fold purification, at pH 9.0 and 40°C) [Yang 2014]; 29.48 µmol/min/mg (crude extract, at pH 7.0 and 25°C) [Yoon 2017]; 265.32 µmol/min/mg (after 9fold purification, at pH 7.0 and 25°C) [Yoon 2017]
Localisation in Agarivorans albus: extracellular [Yang 2014, Yoon 2017]
Subunits in Agarivorans albus: x * 107000, isoform agarase-b, SDS-PAGE [Yang 2014]; x * 50000, isoform agarase-a, SDS-PAGE [Yang 2014]; x * 45000, SDS-PAGE [Yoon 2017]
Molecular weight in Agarivorans albus: 50000 Da (x * 50000, isoform agarase-a, SDS-PAGE) [Yang 2014]; 107000 Da (x * 107000, isoform agarase-b, SDS-PAGE) [Yang 2014]
pH optimum in Agarivorans albus: 9 [Yang 2014]; 7 [Yoon 2017]
pH range in Agarivorans albus: 5-9 (the enzyme retains more than 70% of its maximal activity within a pH range of 5.0-9.0) [Yoon 2017]
Temperature optimum in Agarivorans albus: 40 °C (isoform agarase-a) [Yang 2014]; 50 °C (isoform agarase-b) [Yang 2014]; 40 °C [Yoon 2017]
Temperature range in Agarivorans albus: 50 °C (at 50°C, isoform agarase-a has 35.8% of its optimal activity) [Yang 2014]; 30-50 °C (the enzyme retains more than 80% of its maximal activity within a temperature range of 30°C to 50°C) [Yoon 2017]
pH stability in Agarivorans albus: 4-10 (isoform agarase-a is stable over a wide pH range of 4.0-10.0 with more than 60% activity. Isoform agarase-b retains more than 60% activity over a pH range of 5.0-10.0) [Yang 2014]; 5-9 (the enzyme exhibits more than 80% of its maximal activity over a pH range of 5.0 to 9.0 after 1 h incubation and shows more than 40% of maximal activity at pH values below 4.0 and above 11.0) [Yoon 2017]
Thermal stability in Agarivorans albus: 20-50 °C (isoform garase-a is stable at 30°C, while agarase-b is stable at 50°C. Agarase-a shows residual activity remaining above 70% after 60 min at 2030°C. After incubation at 40°C for 60 min, the remaining activity decreases to 28%. Agarase-b shows more than 75% of the maximal activity at 50°C) [Yang 2014]; 35-50 °C (the enzyme is thermostable at temperatures from 35-50°C with more than 80% activity remaining after 30 min incubation) [Yoon 2017]
Cloning in Agarivorans albus: expressed in Escherichia coli BL21(DE3) cells [Yang 2014]; expressed in Escherichia coli BL21-Star(DE3) cells [Yoon 2017]
Purification in Agarivorans albus: ammonium sulfate precipitation, DEAE column chromatography, and Q-Sepharose column chromatography [Yang 2014]; ammonium sulfate precipitation and DEAE Sepharose column chromatography [Yoon 2017]
Names used in Agarivorans albus: agarase-a (isoform) [Yang 2014]; agarase-b (isoform) [Yang 2014]; beta-agarase [Yang 2014, Yoon 2017]

Protein in Stenotrophomonas sp. NTa: studied in [Zhu 2016]
Substrates and products in Stenotrophomonas sp. NTa: 4-nitrophenyl beta-D-galactopyranoside + H2O -> 4-nitrophenol + beta-D-galactopyranose [Zhu 2016]; agar + H2O -> neoagarohexaose + neoagarotetraose + neoagarobiose + 3,6-anhydro-alpha-L-galactose [Zhu 2016]; no activity with 4-nitrophenyl alpha-D-galactopyranoside [Zhu 2016]
Metals and ions in Stenotrophomonas sp. NTa: Ag+ (103.6% activity at 1 mM) [Zhu 2016]; Ba2+ (153.5% activity at 10 mM) [Zhu 2016]; Ca2+ (128.1% activity at 10 mM) [Zhu 2016]; K+ (146.4% activity at 10 mM) [Zhu 2016]; Mg2+ (147.4% activity at 10 mM) [Zhu 2016]; Na+ (128.6% activity at 10 mM) [Zhu 2016]
Activators (+) in Stenotrophomonas sp. NTa: 2-mercaptoethanol (103.1% activity at 10 mM) [Zhu 2016]; not activated by dithiothreitol and phenylmethylsulfonyl fluoride [Zhu 2016]; Triton X-100 (106.7% activity at 1% (v/v)) [Zhu 2016]
Inhibitors (-) in Stenotrophomonas sp. NTa: Al3+ (56.3% residual activity at 10 mM) [Zhu 2016]; Cd2+ (50.9% residual activity at 10 mM) [Zhu 2016]; Co2+ (87.1% residual activity at 10 mM) [Zhu 2016]; Cu2+ (15.8% residual activity at 10 mM) [Zhu 2016]; EDTA (68.1% residual activity at 10 mM) [Zhu 2016]; Fe2+ (79.6% residual activity at 10 mM) [Zhu 2016]; Fe3+ (4.4% residual activity at 10 mM) [Zhu 2016]; Mn2+ (28.6% residual activity at 10 mM) [Zhu 2016]; SDS (72.8% residual activity at 1% (w/v)) [Zhu 2016]; Tween 20 (95.7% residual activity at 1% (v/v)) [Zhu 2016]; Tween 80 (97.5% residual activity at 1% (v/v)) [Zhu 2016]; Urea (84.8% residual activity at 5 M) [Zhu 2016]; Zn2+ (17.5% residual activity at 10 mM) [Zhu 2016]
kcat in Stenotrophomonas sp. NTa: 760.1 s-1 for agar (at pH 10.0 and 40°C) [Zhu 2016]
Localisation in Stenotrophomonas sp. NTa: extracellular [Zhu 2016]
Subunits in Stenotrophomonas sp. NTa: homodimer (2 * 89000, SDS-PAGE) [Zhu 2016]
Molecular weight in Stenotrophomonas sp. NTa: 179700 Da (gel filtration) [Zhu 2016]
pH optimum in Stenotrophomonas sp. NTa: 10 [Zhu 2016]
pH range in Stenotrophomonas sp. NTa: 7-11 (the enzyme displays over 30% of its maximal activity in the pH range of 7.0-11.0. There is no detectable enzyme activity at pH 5.0. The enzyme still has 32% of relative activity at pH 11.0) [Zhu 2016]
Temperature optimum in Stenotrophomonas sp. NTa: 40 °C [Zhu 2016]
Temperature range in Stenotrophomonas sp. NTa: 35-50 °C (in temperatures ranging from 35 to 50°C, the enzyme presents over 40% of the maximum activity) [Zhu 2016]
pH stability in Stenotrophomonas sp. NTa: 5-11 (the enzyme exhibits good stability in pH ranging from 5.0 to 11.0, retaining more than 65% of its original activity after 1 h incubation) [Zhu 2016]
Thermal stability in Stenotrophomonas sp. NTa: 20-60 °C (the enzyme is relatively stable at 20°C and 30°C after incubation for 1 h. Incubation at higher temperatures results in enzyme activity loss. The enzyme retains 64% and 46% of residual activities after incubation at 40°C and 50°C for 1 h, individually. It has no activity at 60°C for 30 min) [Zhu 2016]
Purification in Stenotrophomonas sp. NTa: DEAE-Sepharose column chromatography and Sephacryl S-100HR gel filtration [Zhu 2016]
Names used in Stenotrophomonas sp. NTa: beta-agarase [Zhu 2016]

Protein in Vibrio sp.: Q0KKW9 [Dong 2006]; studied in [Fu 2008]
Substrates and products in Vibrio sp.: agarose + H2O -> neoagarooctaose + neoagarodecaose + neoagarododecaose + neoagarotetradecaose (product: in presence of high amount of enzyme, products are predominantly neoagarooctaose plus some neoagarohexaose and neoagarotetraose) [Dong 2006]; enzyme does not hydrolyze neoagarooctaose or smaller neoagarooligosaccharides. No substrate: kappa-carrageenan [Dong 2006]; neoagarodecaose + H2O -> neoagarohexaose + neoagarotetraose (enzyme attacks preferentially the sixth linkage and subsequently the eighth linkage from the non-reducing end of neoagarodecaose) [Dong 2006]; porphyran + H2O -> neoagarooctaose (product: main product, plus neoagarotetraose and neoagarohexaose) [Dong 2006]; agarose + H2O -> neoagarooctaose + neoagarohexaose (product: main hydrolysates of agarose by agarase AG-b are neoagarooctaose (30%) and neoagarohexaose (67%)) [Fu 2008]
Metals and ions in Vibrio sp.: Ca2+ (1 mM, increases activity of agarase AG-b 1.2fold) [Fu 2008]; Cu2+ (1 mM, increases activity of agarase AG-b 1.2fold) [Fu 2008]; Mn2+ (1 mM, increases activity of agarase AG-b 1.4fold) [Fu 2008]
Inhibitors (-) in Vibrio sp.: Ag+ (5 mM, complete inhibition of agarase AG-b) [Fu 2008]; EDTA (5 mM, 15% inhibition of agarase AG-b) [Fu 2008]; Fe3+ (1 mM, 65% inhibition of agarase AG-b) [Fu 2008]; Hg2+ (5 mM, complete inhibition of agarase AG-b) [Fu 2008]; SDS (5 mM, 16% inhibition of agarase AG-b) [Fu 2008]
Specific activity in Vibrio sp.: 329 µmol/min/mg [Dong 2006]; 307.4 µmol/min/mg (agarase AG-b) [Fu 2008]
Localisation in Vibrio sp.: extracellular [Dong 2006]
Subunits in Vibrio sp.: x * 34500, agarase AG-b, SDS-PAGE [Fu 2008]
Molecular weight in Vibrio sp.: 34500 Da (x * 34500, agarase AG-b, SDS-PAGE) [Fu 2008]
pH optimum in Vibrio sp.: 6 [Dong 2006]; 9 (agarase AG-b) [Fu 2008]
pH range in Vibrio sp.: 6-10 (pH 6.0: about 60% of maximal activity, pH 10.0: about 95% of maximal activity, agarase AG-b) [Fu 2008]
Temperature optimum in Vibrio sp.: 35 °C [Dong 2006]; 55 °C (agarase AG-b) [Fu 2008]
Temperature range in Vibrio sp.: 25-70 °C (25°C: about 55% of maximal activity, 70°C: about 65% of maximal activity, agarase AG-b) [Fu 2008]
pH stability in Vibrio sp.: 4-8 [Dong 2006]; 4-10 (4°C, 6 h, stable in the pH range of 4.010.0, agarase AG-b) [Fu 2008]
Thermal stability in Vibrio sp.: 45 °C (30 min, about 10% loss of activity, agarase AG-b) [Fu 2008]; 55 °C (30 min, about 20% loss of activity, agarase AG-b) [Fu 2008]; 65 °C (30 min, about 50% loss of activity, agarase AG-b) [Fu 2008]; 70 °C (30 min, about 90% loss of activity, agarase AG-b) [Fu 2008]
Storage in Vibrio sp.: 4°C, pH 7.5 (phosphate buffer), 6 months, agarase AG-b loses 5% activity [Fu 2008]
Names used in Vibrio sp.: AgaC [Dong 2006]; agarase AG-b [Fu 2008]

Protein in Alteromonas sp.: agaG1 (U3PAU3) (KCTC23886) [Chi 2014b]; studied in [Chandran 2012a, Chandran 2012b]
Natural substrates and products in Alteromonas sp.: agarose + H2O -> neoagarotetraose + neoagarohexaose + ? (product: main products) [Chi 2014b]; neoagarotetraose + H2O -> neoagarobiose [Chi 2014b]
Substrates and products in Alteromonas sp.: 4-nitrophenyl beta-D-galactopyranoside + H2O -> 4-nitrophenol + beta-D-galactopyranose [Chi 2014b]; the enzyme does not hydrolyze 4-nitrophenyl alpha-D-galactopyranoside [Chi 2014b]
Metals and ions in Alteromonas sp.: Co2+ (125% activity at 1 mM) [Chi 2014b]; not influenced by K+ and Na+ [Chi 2014b]; the enzyme does not require metal ions for its activity [Chi 2014b]
Inhibitors (-) in Alteromonas sp.: Ca2+ (complete inhibition at 5 mM) [Chi 2014b]; Mg2+ (78% residual activity at 1 and 5 mM) [Chi 2014b]; Mn2+ (complete inhibition at 5 mM) [Chi 2014b]; not inhibited by EDTA [Chi 2014b]; Zn2+ (% residual activity at 47 mM) [Chi 2014b]
Localisation in Alteromonas sp.: extracellular [Chi 2014b, Chandran 2012a, Chandran 2012b]
Subunits in Alteromonas sp.: x * 59000, SDS-PAGE [Chi 2014b]; x * 58700, calculated from amino acid sequence [Chi 2014b]; x * 56000, native PAGE [Chandran 2012a, Chandran 2012b]
Molecular weight in Alteromonas sp.: 58700 Da (x * 58700, calculated from amino acid sequence) [Chi 2014b]; 59000 Da (gel filtration) [Chi 2014b]; 56000 Da (x * 56000, native PAGE) [Chandran 2012a]
pH optimum in Alteromonas sp.: 7 [Chi 2014b]
pH range in Alteromonas sp.: 6-9 (the enzyme retains more than 42% of its activity at pH 8.0. The enzyme exhibits low activity at both acidic (pH 6.0) and basic (pH 9.0) conditions) [Chi 2014b]
Temperature optimum in Alteromonas sp.: 40 °C [Chi 2014b]
Temperature range in Alteromonas sp.: 25-55 °C (the enzyme exhibits high activity at temperatures ranging between 25 and 45°C. The enzyme can sustain its enzymatic activity up to 90% of its peak activity at 45°C, while the relative activities rapidly decline to 20 and 3% at 50 and 55°C, respectively) [Chi 2014b]
Thermal stability in Alteromonas sp.: 40-45 °C (the enzyme is stable up to 40°C (100%), and retains more than 70% of its initial activity at 45°C after heat treatment for 30 min. The enzyme stability dramatically declines at 50°C to 19%) [Chi 2014b]
Cloning in Alteromonas sp.: expressed in Escherichia coli BL21 (DE3) pLysS cells [Chi 2014b]
Purification in Alteromonas sp.: glutathione Sepharose column chromatography, and gel filtration [Chi 2014b]; ammonium sulfate precipitation and dialysis [Chandran 2012a]; ammonium sulfate precipitation method and dialysis [Chandran 2012b]
Names used in Alteromonas sp.: AgaG1 [Chi 2014b]

Protein in Acinetobacter junii: studied in [Leema Roseline 2018, Leema Roseline 2016]
Substrates and products in Acinetobacter junii: agar + H2O -> neoagarotriose + neoagarohexaose + neoagaroheptaose [Leema Roseline 2018]; seaweed + H2O -> ? [Leema Roseline 2018]; agar + H2O -> ? [Leema Roseline 2016]; carrageenan + H2O -> ? [Leema Roseline 2016]
Metals and ions in Acinetobacter junii: Fe2+ (133.4% activity at 10 mM) [Leema Roseline 2018]; Mn2+ (134.4% activity at 5 mM) [Leema Roseline 2018]
Activators (+) in Acinetobacter junii: 2-mercaptoethanol (about 135% activity at 10 mM) [Leema Roseline 2018]; dithiothreitol (about 145% activity at 10 mM) [Leema Roseline 2018]
Inhibitors (-) in Acinetobacter junii: acetone (86.9% residual activity at 5% (v/v)) [Leema Roseline 2018]; DMSO (79.3% residual activity at 5% (v/v)) [Leema Roseline 2018]; EDTA (EDTA reduces the agarase activity by 58% at 5 mM) [Leema Roseline 2018]; ethanol (76.9% residual activity at 5% (v/v)) [Leema Roseline 2018]; ethyl acetate (12.1% residual activity at 5% (v/v)) [Leema Roseline 2018]; hexane (76.9% residual activity at 5% (v/v)) [Leema Roseline 2018]; methanol (72.6% residual activity at 5% (v/v)) [Leema Roseline 2018]; SDS (about 83% residual activity at 5 mM) [Leema Roseline 2018]; Urea (about 80% residual activity at 5 mM) [Leema Roseline 2018]
Expression in Acinetobacter junii: up-regulated (supplementing the agar containing minimal media with simple sugars like D-glucose and D-galactose enhances the enzyme production by 2fold) [Leema Roseline 2016]
Localisation in Acinetobacter junii: extracellular [Leema Roseline 2018, Leema Roseline 2016]
Source tissue in Acinetobacter junii: culture condition:ammonium nitrate-grown cell [Leema Roseline 2016]; culture condition:sodium nitrate-grown cell [Leema Roseline 2016]
Subunits in Acinetobacter junii: x * 24000, SDS-PAGE [Leema Roseline 2018]
pH optimum in Acinetobacter junii: 8 [Leema Roseline 2018]
Temperature optimum in Acinetobacter junii: 40 °C [Leema Roseline 2018]
pH stability in Acinetobacter junii: 4-8 (the purified enzyme is most stable at pH 7.0-8.0 with more than 98% residual activity after 24 h. The residual activity of enzyme reduces to less than 50% when incubated for 24 h at pH 4.0) [Leema Roseline 2018]
Thermal stability in Acinetobacter junii: 50 °C (the enzyme is stable up to 1 h at 50°C) [Leema Roseline 2018]
Purification in Acinetobacter junii: ammonium sulfate precipitation and DEAE-cellulose column chromatography [Leema Roseline 2018]
Names used in Acinetobacter junii: endo-acting beta-agarase [Leema Roseline 2018]; endo-type beta-agarase [Leema Roseline 2018]

References:
[Dong 2006] Dong, J.; Hashikawa, S.; Konishi, T.; Tamaru, Y.; Araki, T. Cloning of the novel gene encoding beta-agarase C from a marine bacterium, Vibrio sp. strain PO-303, and characterization of the gene product (2006), Appl. Environ. Microbiol., 72, 6399-6401.
[Li 2007] Li, J.; Han, F.; Lu, X.; Fu, X.; Ma, C.; Chu, Y.; Yu, W. A simple method of preparing diverse neoagaro-oligosaccharides with beta-agarase (2007), Carbohydr. Res., 342, 1030-1033.
[Ma 2007] Ma, C.; Lu, X.; Shi, C.; Li, J.; Gu, Y.; Ma, Y.; Chu, Y.; Han, F.; Gong, Q.; Yu, W. Molecular cloning and characterization of a novel beta-agarase, AgaB, from marine Pseudoalteromonas sp. CY24 (2007), J. Biol. Chem., 282, 3747-3754.
[Zhang 2007] Zhang, L.; Lu, X.; Han, F.; Ma, C.; Yu, W. Purification and refolding of a novel beta-agarase from inclusion body of E. coli (2007), J. Ocean Univ. China, 6, 80-84.
[Shi 2008] Shi, C.; Lu, X.; Ma, C.; Ma, Y.; Fu, X.; Yu, W. Enhancing the thermostability of a novel beta-agarase AgaB through directed evolution (2008), Appl. Biochem. Biotechnol., 151, 51-59.
[Fu 2008] Fu, W.; Han, B.; Duan, D.; Liu, W.; Wang, C. Purification and characterization of agarases from a marine bacterium Vibrio sp. F-6 (2008), J. Ind. Microbiol. Biotechnol., 35, 915-922.
[Chi 2014b] Chi, W.J.; Park, d.a..Y.; Seo, Y.B.; Chang, Y.K.; Lee, S.Y.; Hong, S.K. Cloning, expression, and biochemical characterization of a novel GH16 beta-agarase AgaG1 from Alteromonas sp. GNUM-1 (2014), Appl. Microbiol. Biotechnol., 98, 4545-4555.
[Gupta 2013a] Gupta, V.; Trivedi, N.; Kumar, M.; Reddy, C.; Jha, B. Purification and characterization of exo-beta-agarase from an endophytic marine bacterium and its catalytic potential in bioconversion of red algal cell wall polysaccharides into galactans (2013), Biomass Bioenergy, 49, 290-298.
[Jung 2012a] Jung, C.; Kwon, H.; Park, C.; Lee, J. Optimization of Pseudoalteromonas sp. JYBCL 1 culture conditions, medium composition and extracellular beta-agarase activity (2012), Biotechnol. Bioprocess Eng., 17, 937-945.
[Chandran 2012a] Chandran, P.; Rani I, J. Isolation, purification and characterization of an extracellular agarase from Alteromonas sp (2012), J. Pure Appl. Microbiol., 6, 351-356.
[Yang 2014] Yang, M.; Mao, X.; Liu, N.; Qiu, Y.; Xue, C. Purification and characterization of two agarases from Agarivorans albus OAY02 (2014), Process Biochem., 49, 905-912.
[Leema Roseline 2018] Leema Roseline, T.; Sachindra, N.M. Purification and characterization of agarase from marine bacteria Acinetobacter sp. PS12B and its use for preparing bioactive hydrolysate from agarophyte red seaweed Gracilaria verrucosa (2018), Appl. Biochem. Biotechnol., 186, 66-84 .
[Leema Roseline 2016] Leema Roseline, T.; Sachindra, N. Characterization of extracellular agarase production by Acinetobacter junii PS12B, isolated from marine sediments (2016), Biocatal. Agricult. Biotechnol., 6, 219-226 .
[Gupta 2013b] Gupta, V.; Trivedi, N.; Kumar, M.; Reddy, CRK. Purification and characterization of exo-beta-agarase from an endophytic marine bacterium and its catalytic potential in bioconversion of red algal cell wall polysaccharides into galactans (2013), Biomass Bioenergy, 49, 290-298 .
[Zhu 2016] Zhu, Y.; Zhao, R.; Xiao, A.; Li, L.; Jiang, Z.; Chen, F.; Ni, H. Characterization of an alkaline beta-agarase from Stenotrophomonas sp. NTa and the enzymatic hydrolysates (2016), Int. J. Biol. Macromol., 86, 525-534 .
[Chandran 2012b] Chandran, P.R.; Rani I, J.C. Isolation, purification and characterization of an extracellular agarase from Alteromonas sp. (2012), J. Pure Appl. Microbiol., 6, 351-356 .
[Yoon 2017] Yoon, S.Y.; Lee, H.M.; Kong, J.N.; Kong, K.H. Secretory expression and enzymatic characterization of recombinant Agarivorans albus beta-agarase in Escherichia coli (2017), Prep. Biochem. Biotechnol., 47, 1037-1042 .